# (S)-2-hydroxypropylphosphonic acid epoxidase
KEGG ortholog K22392
Symbol: hppE
EC: 1.11.1.23

Reactions catalysed
- (S)-2-Hydroxypropylphosphonate + Hydrogen peroxide <=> Fosfomycin + 2 H2O (R08863)

Pathways
- Biosynthesis of various antibiotics (map00998)
- Metabolic pathways (map01100)
- Biosynthesis of secondary metabolites (map01110)

Functional classification
- Enzymes > 1. Oxidoreductases > 1.11  Acting on a peroxide as acceptor > 1.11.1  Peroxidases > 1.11.1.23  (S)-2-hydroxypropylphosphonic acid epoxidase

References
- Munos JW et al. Purification and characterization of the epoxidase catalyzing the formation of fosfomycin from Pseudomonas syringae. Biochemistry 47:8726-35 (2008) doi:10.1021/bi800877v
